3b+RPS27A
Organism: Homo sapiens
Identifier: complex of P59633_P62979

Regulation collected from pathway and interaction resources:
- ADRM1+PSMA1+PSMA2+PSMA3+PSMA4+PSMA5+PSMA6+PSMA7+PSMB1+PSMB2+PSMB3+PSMB4+PSMB5+PSMB6+PSMB7+PSMC1+PSMC2+PSMC3+PSMC4+PSMC5+PSMC6+PSMD1+PSMD11+PSMD12+PSMD13+PSMD14+PSMD2+PSMD3+PSMD4+PSMD6+PSMD7+PSMD8+SEM1 complex inhibits 3b+RPS27A [SIGNOR; PMID 15571818]